Levobupivacaine Action Pathway
Source: PathBank, through Pathway Commons. Organism: Homo sapiens.
Pathway Commons derived these pairs by rule from the database's reactions. Any PMIDs belong to those reactions, and may not test the pair.

Binary relations derived from the pathway's reactions:
- Each of ABCC8, KCND2, KCNE2, KCNH2, KCNIP2 catalyses a step that precedes the step catalysed by ATP1A1, ATP1A2, ATP1A3, ATP1A4, ATP1B1, ATP1B2, ATP1B3, FXYD2 [PMID 2430951, 2477373, 2559024, 2838329, 8798450, 8918259 and 64 more].
- ALG10B catalyses a step that precedes the step catalysed by ATP1A1, ATP1A2, ATP1A3, ATP1A4, ATP1B1, ATP1B2, ATP1B3, FXYD2.
- Each of ATP1A1, ATP1A2, ATP1A3, ATP1A4, ATP1B1, ATP1B2, ATP1B3, FXYD2 catalyses a step that precedes the step catalysed by CHRNA4, CHRNB2, SCN10A, SCN1B, SCN5A [PMID 1309946, 1325650, 2430951, 2477373, 2559024, 2838329 and 51 more]; SNTA1, SNTB1, SNTB2.
- Each of CHRNA4, CHRNB2 catalyses a step that precedes the step catalysed by ATP1A1, ATP1A2, ATP1A3, ATP1A4, ATP1B1, ATP1B2, ATP1B3, FXYD2 [PMID 1309946, 1325650, 2430951, 2477373, 2559024, 2838329 and 51 more].
- Each of ABCC8, KCND2, KCNE2, KCNH2, KCNIP2 controls transport of the chemical potassium(1+) [PMID 9023774, 9230439, 9452476, 9831708, 10025409, 10219239 and 51 more].
- ALG10B controls transport of the chemical potassium(1+).
- Each of CACNA1A, CACNB1, GRIN1, GRIN2A, ORAI1 controls transport of the chemical calcium(2+) [PMID 1309948, 2457808, 2844759, 5961668, 6218823, 8107964 and 49 more].
- Each of CACNA1C, CACNA2D2 controls transport of the chemical calcium(2+) [PMID 1309948, 2457808, 2844759, 5961668, 6218823, 7641683 and 63 more].
- Each of CACNA1G, CACNA1H, GRIN3A, KCNQ2, KCNQ3, KCNQ4, KCNQ5 controls transport of the chemical calcium(2+).
- Each of CHRNA4, CHRNB2 controls transport of the chemical sodium(1+) [PMID 1309946, 1325650, 7720699, 8626462, 8987816, 9037075 and 38 more]; potassium(1+); calcium(2+) [PMID 1309948, 2457808, 2844759, 5961668, 6218823, 8107964 and 49 more].
- Each of SCN10A, SCN1B, SCN5A controls transport of the chemical sodium(1+) [PMID 1309946, 1325650, 7720699, 8626462, 8987816, 9037075 and 38 more].
- Each of SNTA1, SNTB1, SNTB2 controls transport of the chemical sodium(1+).
- Found in complexes with one another: ATP1A1, ATP1A2, ATP1A3, ATP1A4, ATP1B1, ATP1B2, ATP1B3, FXYD2 [PMID 14681455, 18075585, 19542013, 21228272, 25772291, 35803952 and 1 more].
- Found in complexes with one another: CACNA1A, CACNA2D2, CACNB1.
- Found in complexes with one another: GRIN1, GRIN2A, GRIN3A [PMID 14681455, 18184566, 19793963, 22246434, 24386575, 25556790 and 1 more].
- Found in complexes with one another: CHRNA4, CHRNB2 [PMID 12202488].
- Found in complexes with one another: KCND2, KCNIP2 [PMID 11747815, 14681455].
- Found in complexes with one another: SCN10A, SCN1B.

Genes (36): ABCC8, ALG10B, ATP1A1, ATP1A2, ATP1A3, ATP1A4, ATP1B1, ATP1B2, ATP1B3, CACNA1A, CACNA1C, CACNA1G, CACNA1H, CACNA2D2, CACNB1, CHRNA4, CHRNB2, FXYD2, GRIN1, GRIN2A, GRIN3A, KCND2, KCNE2, KCNH2, KCNIP2, KCNQ2, KCNQ3, KCNQ4, KCNQ5, ORAI1, SCN10A, SCN1B, SCN5A, SNTA1, SNTB1, SNTB2
Small molecules (3): calcium(2+); potassium(1+); sodium(1+)